Organism: Homo sapiens
Source: CORUM
Cell line: HEK293 cells
Purification: coimmunoprecipitation
Reference: PMID 26039167

Subunits (2):
- KCNIP4 (potassium voltage-gated channel interacting protein 4): Kv channel-interacting protein 4
- KCND3 (potassium voltage-gated channel subfamily D member 3): A-type voltage-gated potassium channel KCND3

Complex: KCND3-KCNIP4 complex
Synonyms: Kv4.3-KChIP4bl complex
Functions: voltage-gated potassium channel activity; voltage-gated potassium channel complex; potassium ion transmembrane transport; regulation of potassium ion transmembrane transport
